# ATG12/5/16L1
Type: complex
Organism: Homo sapiens
Identifier: SIGNOR-C109
Members: ATG12, ATG16L1, ATG5

Targets:
- ATG12/5/16L1 (complex) up-regulates Autophagosome_formation (phenotype) (indirect). PMID 23321721